apigeninidin 5-O-glucoside biosynthesis

Organism: Arabidopsis thaliana
Source: AraCyc PMN 17

Identifier: PWY-7253
Pathway class: Anthocyanin Biosynthesis
References: PMID 12667486, 11402179, 20458497, 15944692, 16832053

Summary:
Supporting evidence for this pathway in Arabidopsis thaliana col: Enzyme(s) that catalyzes one or more of the key reactions in this pathway were predicted in Arabidopsis thaliana col. Summary from MetaCyc: Anthocyanins can be divided in two groups, the common 3-hydroxyanthocyanins which bear a hydroxyl group at the 3-position of the C-ring and the rare 3-deoxyanthocyanidins which are lacking this hydroxyl group. 3-Deoxyanthocyanidins are found mostly in mosses and ferns and have been reported in higher plants especially in the New World angiosperm families Gesneriaceae and Bignoniaceae and some members of the Poaceae such as maize, sorghum and sugarcane. In the highly developed Gesneriaceae species the 3-deoxyanthocyanidins are mostly involved in providing orange-red to scarlet flower colors which have been discussed as attractants for bird pollinators. In addition, they are known to be induced as phytoalexins in response to pathogenic attacks in apple and sorghum [PMID 12667486]. The occurrence of the 3-deoxyanthocyanidins apigeninidin (this pathway) and luteolinidin has been reported from petals of Sinningia cardinalis and silk tissue of maize. Both 3-deoxyanthocyanidins are precursors to the corresponding 5-O-glucosides, i.e. apigeninidin 5-O-β-D-glucoside (this pathway) and luteolinidin 5-O-β-D-glucoside (see luteolinidin 5-O-glucoside biosynthesis) and the polymerized phlobaphenes in maize [PMID 11402179]. The first committed step of the pathway is the reduction of the respective flavanones forming flavan 4-ols. The structures of the flavan 4-ols have been questioned and a retrodihydrochalcone structure (2,4,4',6-tetrahydroxydihydrochalcone) proposed instead. However, further research is needed to address this question in more detail. Naringenin is the flavanone that starts the apigeninidin 5-O-glucoside biosynthesis. The flavanone 4-reductase catalyzing this reaction has been purified and characterized from Sinningia and maize. It could be demonstrated that the enzyme had a dual activity as it also accepted dihydroflavonols, hence acted as dihydroflavonol 4-reductase (DFR)/flavanone 4-reductase (FNR). The formation of 3-deoxyanthocyanins is influenced by the activity of the flavonoid 3-hydroxylase (F3H), an enzyme involved in the formation of 3-hydroxyanthocyanins, which also competes for the available flavanones. Is the F3H inhibited, e.g in prohexadione-calcium treated Malus [PMID 12667486] or naturally absent or suppressed in certain genotypes the flavanone 4-reductase directs the substrate flow towards the 3-deoxyanthocyanin biosynthesis as no flavan-3,4-diols are available for the dihydroflavonol 4-reductase to act on. The specific anthocyanidin synthase activity which converts the flavanones (here apiforol) to the 3-deoxyanthocyanidins, i.e. apigeninidin has been shown to be expressed in petals of Sinningia but has not yet been purified and characterized. The final step in the pathway is the formation of the 5-O-glucosides which is catalyzed by the 3-deoxyanthocyanin 5-Oglucosyltransferase. This enzyme has been identified and biochemically characterized in petals of Sinningia cardinalis and shown to be very specific for the 3-deoxyanthocyanidins luteolinidin and apigeninidin (this pathway) because it did not accept any other flavonoid substrates (flavonols, flavones, flavanones, 3-hydroxyanthocyanidins) [PMID 20458497]. It has been classified as an UGT88 enzyme, a phylogenetic clade which involves anthocyanidin 5,3-O-glycosyltransferase (see rose anthocyanin biosynthesis I (via cyanidin 5-O-β-D-glucoside)) [PMID 15944692] and chalcone 4'-O-glucosyltransferase (see aurone biosynthesis) [PMID 16832053].

Steps:
1. (2S)-naringenin + NADPH + H+ => apiforol + NADP+ (EC 1.1.1.234; RXN-14425)
   no enzyme is linked to this step in the database
2. apiforol + 2-oxoglutarate + dioxygen => apigeninidin + succinate + CO2 + H2O (EC 1.14.20; RXN-14426)
   no enzyme is linked to this step in the database
3. UDP-α-D-glucose + apigeninidin => apigeninidin 5-O-β-D-glucoside + UDP + H+ (EC 2.4.1; RXN-14427)
   enzyme: UDP-glycosyltransferase 88A1, encoded by UGT88A1 (AT3G16520)

Genes (1): UGT88A1
